Succinyl-CoA ligase
Organism: Saccharomyces cerevisiae S288C
Source: CYC2008 curated catalogue

Subunits:
LSC1
LSC2

Method: Biochemical Activity
References: PMID 9874242